Carbapenem biosynthesis in Corynebacterium striatum
Subsystem of iCstr1116FB23 (BioModels MODEL2304270004), a genome-scale metabolic model of Corynebacterium striatum. It holds 5 reactions and 4 genes.

1. Acyl Carrier Protein Synthase, EC 3.6.1.-
   Coenzyme A + H2O -> 2 H+ + Pantetheine 4'-phosphate + Adenosine 3',5'-bisphosphate  (default)
   Genes: I6I73_06605

2. Glutamate 5-kinase, EC 2.7.2.11
   ATP + L-Glutamate -> ADP + L-Glutamate 5-phosphate  (default)
   Genes: I6I73_10750

3. Glutamate-5-semialdehyde dehydrogenase, EC 1.2.1.41
   L-Glutamate 5-phosphate + H+ + Nicotinamide adenine dinucleotide phosphate - reduced -> L-Glutamate 5-semialdehyde + Nicotinamide adenine dinucleotide phosphate + Phosphate  (default)
   Genes: I6I73_10780

4. L-glutamate 5-semialdehyde dehydratase (spontaneous)
   L-Glutamate 5-semialdehyde -> 1-Pyrroline-5-carboxylate + H2O + H+  (default)
   Genes: none (spontaneous)

5. Proline dehydrogenase, EC 1.5.-.-, 1.5.99.8
   Flavin adenine dinucleotide oxidized + L-Proline -> 1-Pyrroline-5-carboxylate + Flavin adenine dinucleotide reduced + 3 H+  (default)
   Genes: I6I73_09075